Curated chemical-gene interactions, Comparative Toxicogenomics Database
Organism: Mammalia

Interactions in context:
- DTNBP1 protein affects the susceptibility to the compound (PMID 26199316)

Compound: Copper (MeSH D003300)
